Phosphatidylethanolamine Biosynthesis
Source: PathBank, through Pathway Commons. Organism: Homo sapiens.
These relations were computed from reaction records, so a cited paper may support only one of the underlying steps.

Relations between its molecules:
- CEPT1 catalyses a step that precedes the step catalysed by PTDSS1 [PMID 9642289, 10191259, 10893425, 12216837, 12221122, 19014349].
- PCYT2 catalyses a step that precedes the step catalysed by CEPT1 [PMID 226153, 9083101, 10191259, 10893425, 12216837, 12221122 and 2 more].
- Phosphatidylserine is consumed under control of PISD.
- ethanolamine is consumed under control of CHKA [PMID 11044454, 19915674].
- CDP-ethanolamine is consumed under control of CEPT1.
- Each of L-serine, phosphatidylcholine is consumed under control of PTDSS1.
- O-phosphoethanolamine is consumed under control of PCYT2 [PMID 9083101, 18583706].
- CTP is consumed under control of PCYT2.
- 1,2-diacyl-sn-glycerol is consumed under control of CEPT1 [PMID 10191259, 10893425, 12216837, 12221122, 17132865].
- Phosphatidylserine is used to produce phosphatidylethanolamine.
- ethanolamine is used to produce O-phosphoethanolamine [PMID 11044454, 19915674].
- CDP-ethanolamine is used to produce cytidine 5'-monophosphate, phosphatidylethanolamine.
- Each of L-serine, phosphatidylcholine is used to produce Phosphatidylserine, choline.
- Each of O-phosphoethanolamine, CTP is used to produce CDP-ethanolamine.
- 1,2-diacyl-sn-glycerol is used to produce phosphatidylethanolamine [PMID 10191259, 12221122]; cytidine 5'-monophosphate.
- CEPT1 controls production of phosphatidylethanolamine [PMID 10191259, 12221122]; cytidine 5'-monophosphate.
- CHKA controls production of O-phosphoethanolamine [PMID 11044454, 19915674].
- PCYT2 controls production of CDP-ethanolamine.
- PISD controls production of phosphatidylethanolamine [PMID 9370338, 15052331].
- PTDSS1 controls production of Phosphatidylserine; choline [PMID 9642289, 19014349].
- CDP-ethanolamine reacts with 1,2-diacyl-sn-glycerol.
- L-serine reacts with phosphatidylcholine.
- O-phosphoethanolamine reacts with CTP.

Genes (5): CEPT1, CHKA, PCYT2, PISD, PTDSS1
Small molecules (11): 1,2-diacyl-sn-glycerol; CDP-ethanolamine; CTP; L-serine; O-phosphoethanolamine; Phosphatidylserine; choline; cytidine 5'-monophosphate; ethanolamine; phosphatidylcholine; phosphatidylethanolamine